Organisms with evidence: Saccharomyces cerevisiae
Source: MetaCyc
The source copy stores no step order; order and directions below are inferred from shared metabolites.

Reactions in order:
1. S-adenosyl-L-methionine + a guanine26 in tRNA => an N2-methylguanine26 in tRNA + S-adenosyl-L-homocysteine + H+ (EC 2.1.1.216)
   enzyme: tRNA (guanine26-N2)-methyltransferase [Saccharomyces cerevisiae], encoded by TRM1 (YDR120C)
2. S-adenosyl-L-methionine + an N2-methylguanine26 in tRNA => S-adenosyl-L-homocysteine + an N2dimethylguanine26 in tRNA + H+ (EC 2.1.1.216)
   enzyme: tRNA (N2-methylguanine26-N2)-methyltransferase [Saccharomyces cerevisiae], encoded by TRM1 (YDR120C)
3. a uridine34 in tRNA + acetyl-CoA + S-adenosyl-L-methionine + H2O => a carboxymethyluridine34 in tRNA + coenzyme A + L-methionine + 5'-deoxyadenosine + 2 H+ (EC 2.3.1.311)
   enzyme: tRNA carboxymetyluridine synthase, gene not recorded
4. S-adenosyl-L-methionine + a carboxymethyluridine34 in tRNA => a 5-(2-methoxy-2-oxoethyl)uridine34 in tRNA + S-adenosyl-L-homocysteine (EC 2.1.1.229)
   enzyme: tRNA (carboxymethyluridine34-5-O)-methyltransferase [Saccharomyces cerevisiae], encoded by TRM9 (YML014W)
   enzyme: tRNA (carboxymethyluridine34-5-O)-methyltransferase [Homo sapiens], encoded by ALKBH8 (Q96BT7) + TRMT112 (AD-001); located in ribosome
5. S-adenosyl-L-methionine + a cytosine49 in tRNA => S-adenosyl-L-homocysteine + a 5-methylcytosine49 in tRNA + H+ (EC 2.1.1.202)
   enzyme: tRNA cytosine49-C5)-methyltransferase [Saccharomyces cerevisiae], encoded by TRM4 (YBL024W)
6. S-adenosyl-L-methionine + a cytosine48 in tRNA => S-adenosyl-L-homocysteine + a 5-methylcytosine48 in tRNA + H+ (EC 2.1.1.202)
   enzyme: tRNA cytosine48-C5)-methyltransferase [Saccharomyces cerevisiae], encoded by TRM4 (YBL024W)
7. S-adenosyl-L-methionine + a cytosine40 in tRNA precursor => S-adenosyl-L-homocysteine + a 5 methylcytosine40 in tRNA precursor + H+ (EC 2.1.1.202)
   enzyme: tRNA cytosine40-C5)-methyltransferase [Saccharomyces cerevisiae], encoded by TRM4 (YBL024W)
8. S-adenosyl-L-methionine + a cytosine34 in tRNA precursor => S-adenosyl-L-homocysteine + a 5 methylcytosine34 in tRNA precursor + H+ (EC 2.1.1.203, 2.1.1.202)
   enzyme: tRNA (cytosine34-C5)-methyltransferase [Homo sapiens], encoded by NSUN2 (Q08J23)
   enzyme: tRNA cytosine34-C5)-methyltransferase [Saccharomyces cerevisiae], encoded by TRM4 (YBL024W)
9. S-adenosyl-L-methionine + a guanosine34 in tRNA => a 2'-O-methylguanosine34 in tRNA + S-adenosyl-L-homocysteine + H+ (EC 2.1.1.205)
   enzyme: tRNA (cytidine32/guanosine34-2'-O)-methyltransferase [Saccharomyces cerevisiae], encoded by TRM7 (YBR061C)
10. S-adenosyl-L-methionine + a guanine10 in tRNA => an N2-methylguanine10 in tRNA + S-adenosyl-L-homocysteine + H+ (EC 2.1.1.214)
   enzyme: tRNA (guanine10-N2)-monomethyltransferase [Saccharomyces cerevisiae], encoded by TRM112 (YNR046W) + TRM11 (YOL124C)
11. S-adenosyl-L-methionine + a cytidine4 in tRNAPro => S-adenosyl-L-homocysteine + a 2'-O-methylcytidine4 in tRNAPro + H+ (EC 2.1.1.225)
   enzyme: cytidine4 in tRNAPro 2'-O-methyltransferase [Saccharomyces cerevisiae], encoded by TRM13 (YOL125W)
12. S-adenosyl-L-methionine + a cytidine4 in tRNAGly => S-adenosyl-L-homocysteine + a 2'-O-methylcytidine4 in tRNAGly(GCC) + H+ (EC 2.1.1.225)
   enzyme: cytidine4 in tRNAGly(GCC) 2'-O-methyltransferase [Saccharomyces cerevisiae], encoded by TRM13 (YOL125W)
13. S-adenosyl-L-methionine + an adenosine4 in tRNAHis => S-adenosyl-L-homocysteine + a 2'-O-methyladenosine4 in tRNAHis + H+ (EC 2.1.1.225)
   enzyme: adenosine4 in tRNAHis 2'-O-methyltransferase [Saccharomyces cerevisiae], encoded by TRM13 (YOL125W)
14. S-adenosyl-L-methionine + a uridine44 in tRNAser => a 2'-O-methyluridine44  in tRNAser + S-adenosyl-L-homocysteine + H+ (EC 2.1.1.211)
   enzyme: tRNASer (uridine44-2′-O)-methyltransferase [Saccharomyces cerevisiae], encoded by TRM44 (YPL030W); located in cytosol
15. S-adenosyl-L-methionine + an adenine58 in tRNA => S-adenosyl-L-homocysteine + an N1-methyladenine58 in tRNA + H+ (EC 2.1.1.220)
   enzyme: tRNA (adenine58-N1)-methyltransferase [Saccharomyces cerevisiae], encoded by GCD10 (YNL062C) + GCD14 (YJL125C)
16. S-adenosyl-L-methionine + guanine37 in tRNAPhe => an N1-methylguanine37 in tRNAPhe + S-adenosyl-L-homocysteine + H+ (EC 2.1.1.228)
   enzyme: tRNAPhe (guanine37-N1)-methyltransferase [Saccharomyces cerevisiae], encoded by TRM5 (YHR070W)
   enzyme: tRNA (guanine37-N1)-methyltransferase [Pyrococcus abyssi], encoded by trm5b (PYRAB07390), trm5a (PYRAB01130)

Genes (16): TRM1, TRM9, ALKBH8, TRMT112, TRM4, NSUN2, TRM7, TRM112, TRM11, TRM13, TRM44, GCD10, GCD14, TRM5, trm5b, trm5a

Pathway name: tRNA methylation (yeast)

Identifier: PWY-6829
Pathway class: Metabolic Clusters; Nucleic Acid Processing
Expected taxonomic range: Eukaryota
References: PMID 12773376, 11763972, 3304135, 14583191, 19944101, 12826405, 9399820

Summary:
RNA modification is a post-transcriptional process by which certain nucleotides are altered after their initial incorporation into an RNA chain. The most heavily modified class of RNA molecules is the tRNA - an average of 11%, 14%, and 17% of the tRNA residues are modified in Escherichia coli, Saccharomyces cerevisiae, and mammalian cytoplasm, respectively [PMID 9399820]. These modifications expand the chemical and functional diversity of tRNA, and enhance its structural stability [PMID 3304135]. In some bacterial genomes, about 1% of the coding genes are devoted to tRNA modification [PMID 3304135].

One of the most common modifications of tRNA bases is methylation. Methylation is known to help control tRNA folding, to ensure decoding specificity during translation of the genetic code, and to enhance aminoacylation by certain tRNA synthetases. In the great majority of cases, the methyl group is derived from S-adenosyl-L-methionine (SAM), linking tRNA modifications to the intermediary metabolism of this cofactor.

SAM-dependent methyltransferases have been divided into five structural classes (I-V) based on their active-site folds [PMID 12826405]. The vast majority of the known enzymes that catalyze tRNA nucleotide base methylation belong to class I, with the remainder belonging to class IV.

Class I enzymes feature the ancient Rossmann-fold, consisting largely of a parallel β-sheet with α-helical crossovers. A final β strand is oriented in an anti-parallel direction relative to the others. Class IV enzymes, also known as the SPOUT family of RNA methyltransferases [PMID 11763972], have a structural core made up of six parallel β-strands, with the final three folded into a rare protein subdomain known as a deep trefoil knot. Another characteristic feature of the class IV structure is that the active site is assembled at the interface of a homodimer, in which both monomers contribute to the cofactor binding [PMID 12773376, 14583191].

Methylation of a specific tRNA nucleotide base is sequence-dependent and varies greatly from species to species for different amino acid acceptors, and even among the three domains of life for the same amino acid acceptor [PMID 19944101].
